L-dopachrome tautomerase (DCT, UniProt P40126)

Organism: Homo sapiens
Cofactors: 2 Zinc
EC: 5.3.3.12

Function
Involved in regulating eumelanin and phaeomelanin levels.

Reactions catalysed
L-Dopachrome => 5,6-Dihydroxyindole-2-carboxylic acid